Genome Sequencing of Amomum tsao-ko Provides Novel Insight Into Its Volatile Component Biosynthesis
Genome Sequencing of Amomum tsao-ko Provides Novel Insight Into Its Volatile Component Biosynthesis. Fenghui Sun, et al. Front Plant Sci. 2022;13:904178. PMC9198571, F5

Schematic diagram of MEP and MVA pathways (). Each solid arrow represents a biosynthetic reaction step, and dashed arrows represent multiple-step reactions. HMGR: 3-hydroxy-3-methylglutary-CoA reductase, MVA: mevalonate, DMAPP: dimethylallyl pyrophosphate, IPP: isopentenyl pyrophosphate, DXP: 1-deoxy-D-xylulose-5-phosphate, DXR: 1-deoxy-D-xylulose-5-phosphate reductoisomerase, MEP: 2C-methyl-D-erythritol 4-phosphate pathway, GGPP: geranylgeranyl pyrophosphate.
